EC 2.3.1.197: dTDP-3-amino-3,6-dideoxy-alpha-D-galactopyranose 3-N-acetyltransferase

Other names: dTDP-D-Fucp3N acetylase
Class: Transferases (EC 2.-.-.-) > Acyltransferases (EC 2.3.-.-) > Transferring groups other than amino-acyl groups (EC 2.3.1.-)
Reaction catalysed:
- dTDP-3-amino-3,6-dideoxy-alpha-D-galactopyranose + acetyl-CoA = dTDP-3-acetamido-3,6-dideoxy-alpha-D-galactopyranose + CoA + H(+)
Rhea reactions: dTDP-3-amino-3,6-dideoxy-alpha-D-galactopyranose + acetyl-CoA = dTDP-3-acetamido-3,6-dideoxy-alpha-D-galactopyranose + CoA + H(+) (RHEA:32095)
Comments:
- The product, dTDP-3-acetamido-3,6-dideoxy-alpha-D-galactose, is a component of the glycan chain of the of the crystalline bacterial cell surface layer protein (S-layer glycoprotein) of Aneurinibacillus thermoaerophilus.

Swiss-Prot proteins (1 in 1 organisms):
- Aneurinibacillus thermoaerophilus: fdtC (Q6T1W7)
